ADIRF (Homo sapiens): relations recorded in Comparative Toxicogenomics Database
This database curates links between chemicals and genes. Its gene-to-gene pairs are inferred by rule, often only because both genes are linked to the same chemical, so the cited papers may not show a direct effect.

ADIRF has its expression controlled by INS [PMID 28628672]; TGFB1 [PMID 30165855].
ADIRF is affected by 17beta-estradiol [PMID 17404688, 30165855, 31614463]; 2,3,7,8-tetrachlorodibenzodioxine [PMID 16704738]; 3-isobutyl-1-methyl-7H-xanthine [PMID 28628672]; 4,4'-sulfonyldiphenol [PMID 27685785]; 5-fluorouracil [PMID 17039268]; Arsenic [PMID 25304211]; Lactic Acid [PMID 30851411]; N(alpha)-methyl-L-tryptophan [PMID 31054353]; aflatoxin B1 [PMID 27153756]; all-trans-retinoic acid [PMID 16249480]; benzo[a]pyrene [PMID 27901495]; benzo[a]pyrene diol epoxide I [PMID 20382639]; bexarotene [PMID 17178900]; bisphenol A [PMID 27685785]; butan-1-ol [PMID 29432896]; cyclosporin A [PMID 27989131]; deoxynivalenol [PMID 31863870]; dexamethasone [PMID 25047013, 28628672]; doxorubicin [PMID 29803840]; ethanol [PMID 29432896]; ethylparaben [PMID 37690743]; genistein [PMID 20884965]; indometacin [PMID 28628672]; isobutanol [PMID 29432896]; lead(0) [PMID 19921347].
ADIRF is affected by microcystin-LR [PMID 29518473]; mifepristone [PMID 17584828]; progesterone [PMID 17404688, 21540246]; rotenone [PMID 29955902]; sodium arsenate [PMID 12727804]; sodium arsenite [PMID 12727804]; sulforaphane [PMID 31838189]; valproic acid [PMID 29154799].